sucrose degradation IV (sucrose phosphorylase)

Organisms with evidence: Bifidobacterium adolescentis, Bifidobacterium longum, Saccharomyces cerevisiae, Homo sapiens, Arabidopsis thaliana, Bacillus subtilis, Pseudomonas aeruginosa, Escherichia coli str. K-12 substr. MG1655, Mycobacterium tuberculosis H37Rv, Lactococcus lactis, Solanum tuberosum, Yersinia enterocolitica (type O:8), Spinacia oleracea, Bifidobacterium bifidum, Sulfurisphaera tokodaii, Limosilactobacillus fermentum, Mycoplasmoides pneumoniae M129, Giardia duodenalis, Pyrococcus furiosus, Thermotoga maritima, Clostridium beijerinckii, Lactococcus lactis subsp. lactis, Klebsiella pneumoniae, Nicotiana tabacum
Source: MetaCyc

Identifier: PWY-5384
Pathway class: Sucrose Degradation
Linked pathways: β-D-fructofuranose 6-phosphate -> Bifidobacterium shunt
Expected taxonomic range: Actinobacteria
Key reactions: sucrose phosphorylase

Reactions in order:
1. sucrose + phosphate => β-D-fructofuranose + α-D-glucopyranose 1-phosphate (EC 2.4.1.7; SUCROSE-PHOSPHORYLASE-RXN)
   enzyme: sucrose phosphorylase [Bifidobacterium adolescentis], encoded by sucP (BAD_0078)
   enzyme: sucrose phosphorylase [Bifidobacterium longum], encoded by scrP (Q84BY1)
2. α-D-glucopyranose 1-phosphate <=> D-glucopyranose 6-phosphate (EC 5.4.2.2; PHOSPHOGLUCMUT-RXN)
   enzyme: phosphoglucomutase [Saccharomyces cerevisiae], encoded by PGM2 (YMR105C); inhibited by Li+
   enzyme: phosphoglucomutase [Homo sapiens], encoded by PGM2 (MSTP006)
   enzyme: phosphoglucomutase [Arabidopsis thaliana], encoded by PGM (At5g51820)
   enzyme: phosphoglucomutase [Saccharomyces cerevisiae], encoded by PGM1 (YKL127W)
   enzyme: α-phosphoglucomutase [Bacillus subtilis], encoded by pgcA (BSU09310)
   enzyme: phosphoglucomutase [Pseudomonas aeruginosa], encoded by algC (PA5322); cofactors: Mg2+
   enzyme: α-phosphoglucomutase, gene not recorded (protein StpPGM)
   enzyme: phosphoglucomutase [Homo sapiens], encoded by PGM2 (MSTP006); activated by Mg2+ (allosteric)
   enzyme: phosphoglucomutase [Escherichia coli], encoded by pgm (b0688); cofactors: Mg2+; activated by α-glucose 1,6-bisphosphate, L-cysteine; inhibited by acetyl-CoA (noncompetitive), GTP (noncompetitive), Be2+, p-chloromercuribenzoate, α-glucose 1,6-bisphosphate (competitive), Mn2+, Fe2+, dTDP (noncompetitive), α-D-glucopyranose 1-phosphate (competitive), Cu+, coenzyme A (noncompetitive), Al3+; located in cytosol
   enzyme: phosphoglucomutase [Mycobacterium tuberculosis], encoded by pgmA (I6Y2G3); inhibited by β-D-fructose 2,6-bisphosphate (competitive); located in cytosol
   enzyme: phosphoglucomutase [Homo sapiens], encoded by PGM1 (P36871); cofactors: Mg2+; located in cytoplasm
   enzyme: phosphoglucomutase [Bifidobacterium longum], encoded by pgmA
   enzyme: phosphoglucomutase [Lactococcus lactis], encoded by pgmA
   enzyme: phosphoglucomutase [Solanum tuberosum], encoded by pgm II
   enzyme: phosphoglucomutase [Yersinia enterocolitica (type O:8)], encoded by pgm (A1JQP9)
3. α-D-glucose 6-phosphate <=> β-D-fructofuranose 6-phosphate (EC 5.3.1.9; PGLUCISOM-RXN)
   enzyme: phosphoglucose isomerase [Arabidopsis thaliana], encoded by PGI1 (At4g24620); located in plastid
   enzyme: glucose-6-phosphate isomerase [Escherichia coli], encoded by pgi (b4025); inhibited by phosphoenolpyruvate (competitive), D-gluconate 6-phosphate; located in cytosol
   enzyme: phosphohexose isomerase, gene not recorded; inhibited by Hg2+, Ni2+, Sr2+, Zn2+, Cd2+, D-gluconate 6-phosphate (competitive), D-ribulose 5-phosphate (competitive), D-ribose 5-phosphate (competitive)
   enzyme: glucose-6-phosphate isomerase [Saccharomyces cerevisiae], encoded by PGI1 (YBR196C)
   enzyme: glucose-6-phosphate isomerase, gene not recorded (protein cytosolic glucose-6-phosphate isomerase)
   enzyme: glucose-6-phosphate isomerase [Spinacia oleracea], encoded by GPIS; located in cytoplasm
   enzyme: glucose-6-phosphate isomerase [Bifidobacterium bifidum], encoded by pgi
   enzyme: glucose-6-phosphate isomerase [Sulfolobus tokodaii], encoded by ST0242 (STK_02420)
   enzyme: glucose-6-phosphate isomerase [Lactobacillus fermentum], encoded by fruI (Q83XM3)
   enzyme: glucose-6-phosphate isomerase [Lactococcus lactis], encoded by pgi (LL2168)
   enzyme: glucose-6-phosphate isomerase [Homo sapiens], encoded by GPI (P06744)
   enzyme: glucose-6-phosphate isomerase [Mycoplasma pneumoniae], encoded by pgi (MPN_250); located in cytosol
   enzyme: glucose-6-phosphate isomerase [Giardia intestinalis], encoded by GL50803_9115 (E2RTY6)
   enzyme: glucose-6-phosphate isomerase [Pyrococcus furiosus], encoded by pgiA (PF0196)
   enzyme: glucose-6-phosphate isomerase [Thermotoga maritima], encoded by pgi (TM_1385)
   enzyme: glucose-6-phosphate isomerase [Mycobacterium tuberculosis], encoded by pgi (Rv0946c); located in inner membrane (sensu Actinobacteria), cytosol
4. β-D-fructofuranose + ATP => H+ + β-D-fructofuranose 6-phosphate + ADP (EC 2.7.1.4; FRUCTOKINASE-RXN)
   enzyme: fructokinase [Clostridium beijerinckii], encoded by scrK (Q9ZHJ6)
   enzyme: fructokinase [Arabidopsis thaliana], encoded by HXK1 (At4g29130)
   enzyme: fructokinase [Escherichia coli], encoded by mak (b0394); cofactors: Mg2+; inhibited by D-mannosamine (competitive); located in cytosol
   enzyme: fructokinase, gene not recorded; inhibited by β-D-fructofuranose 6-phosphate (noncompetitive), D-fructose, ADP
   enzyme: fructokinase, gene not recorded (protein fructokinase-Ia); cofactors: K+; inhibited by D-fructose
   enzyme: fructokinase, gene not recorded
   enzyme: fructokinase [Lactococcus lactis], encoded by Q09124; cofactors: Mg2+
   enzyme: fructokinase, gene not recorded; inhibited by D-fructose, β-D-fructofuranose 6-phosphate (noncompetitive)
   enzyme: fructokinase [Lactobacillus fermentum], encoded by fruK (Q8KMQ5)
   enzyme: fructokinase, gene not recorded (protein fructose kinase); inhibited by β-D-fructofuranose 6-phosphate (noncompetitive), D-fructose
   enzyme: fructokinase [Klebsiella pneumoniae], encoded by scrK (P26420); located in cytosol
   enzyme: ATP:D-fructose 6-phosphotransferase [Nicotiana tabacum], encoded by Hxk2 (Q6Q8A5); located in chloroplast stroma
   enzyme: fructokinase [Bifidobacterium longum], encoded by frk
   follows step 1

Genes (25): sucP, scrP, PGM2, PGM, PGM1, pgcA, algC, pgm, pgmA, pgm II, PGI1, pgi, GPIS, ST0242, fruI, GPI, GL50803_9115, pgiA, scrK, HXK1, mak, Q09124, fruK, Hxk2, frk
